MNXR180941: uroporphyrinogen I reductase

Reaction: Uroporphyrin I (MNXM1108552) + NADP(+) (MNXM5) = uroporphyrinogen I (MNXM726770) + NADPH (MNXM738702)
Not balanced or not checked.
Compounds:
- Uroporphyrin I (MNXM1108552; seedM:cpd03415), C40H30N4O16, charge -8, SMILES O=C([O-])CCC1=C2/C=C3\N=C(/C=C4\N=C(\C=C5/N/C(=C\C(=C1CC(=O)[O-])N2)C(CCC(=O)[O-])=C5CC(=O)[O-])C(CCC(=O)[O-])=C4CC(=O)[O-])C(CCC(=O)[O-])=C3CC(=O)[O-]
- NADP(+) (MNXM5; chebi:58349), C21H25N7O17P3, charge -3, SMILES NC(=O)C1=CC=C[N+]([C@@H]2O[C@H](COP(=O)([O-])OP(=O)([O-])OC[C@H]3O[C@@H](N4C=NC5=C4N=CN=C5N)[C@H](OP(=O)([O-])[O-])[C@@H]3O)[C@@H](O)[C@H]2O)=C1
- uroporphyrinogen I (MNXM726770; chebi:62626), C40H36N4O16, charge -8, SMILES O=C([O-])CCC1=C2CC3=C(CC(=O)[O-])C(CCC(=O)[O-])=C(CC4=C(CC(=O)[O-])C(CCC(=O)[O-])=C(CC5=C(CC(=O)[O-])C(CCC(=O)[O-])=C(CC(=C1CC(=O)[O-])N2)N5)N4)N3
- NADPH (MNXM738702; chebi:57783), C21H26N7O17P3, charge -4, SMILES NC(=O)C1=CN([C@@H]2O[C@H](COP(=O)([O-])OP(=O)([O-])OC[C@H]3O[C@@H](N4C=NC5=C4N=CN=C5N)[C@H](OP(=O)([O-])[O-])[C@@H]3O)[C@@H](O)[C@H]2O)C=CC1

The same reaction in each source database:
- ModelSEED rxn35411 (uroporphyrinogen I reductase; R_UPP1R): NADPH + UroporphyrinogenI = NADP + 7 H+ + Uroporphyrin I
